Protoporphyrin-IX biosynthesis in Chlamydia trachomatis serovar L2 (strain ATCC VR-902B / DSM 19102 / 434/Bu)

Class: Porphyrin-containing compound metabolism

Sub-pathway: 5-aminolevulinate from L-glutamyl-tRNA(Glu)
Step 1 of 2: Glutamyl-tRNA reductase, gene hemA (CTL0031), UniProt B0B8N8, EC 1.2.1.70
  (S)-4-amino-5-oxopentanoate + tRNA(Glu) + NADP(+) = L-glutamyl-tRNA(Glu) + NADPH + H(+) [RHEA:12344]
  Evidence for the pathway: by sequence model
Step 2 of 2: Glutamate-1-semialdehyde 2,1-aminomutase, gene hemL (CTL0462), UniProt B0B9W0, EC 5.4.3.8
  (S)-4-amino-5-oxopentanoate = 5-aminolevulinate [RHEA:14265]
  Cofactors: pyridoxal 5'-phosphate
  Location: Cytoplasm
  Evidence for the pathway: by sequence model

Sub-pathway: coproporphyrinogen-III from 5-aminolevulinate
Step 4 of 4: Uroporphyrinogen decarboxylase, gene hemE (CTL0116), UniProt B0B8X3, EC 4.1.1.37
  uroporphyrinogen III + 4 H(+) = coproporphyrinogen III + 4 CO2 [RHEA:19865]
  Location: Cytoplasm
  Evidence for the pathway: by sequence model
